Reaction: O2 (MNXM735438) + 2 Dopaxanthin (MNXM737501) = 2 Dopaxanthin quinone (MNXM737503) + 2 H2O (WATER)
Mass and charge balanced.
Compounds:
- O2 (MNXM735438; chebi:15379), O2, charge 0, SMILES O=O
- Dopaxanthin (MNXM737501; chebi:4700), C18H18N2O8, charge 0, SMILES O=C(O)C1=C/C(=C/C=N\[C@@H](CC2=CC(O)=C(O)C=C2)C(=O)O)C[C@@H](C(=O)O)N1
- Dopaxanthin quinone (MNXM737503; chebi:81318), C18H16N2O8, charge 0, SMILES O=C(O)C1=C/C(=C/C=N\[C@@H](CC2=CC(=O)C(=O)C=C2)C(=O)O)C[C@@H](C(=O)O)N1
- H2O (WATER; mnx:WATER), H2O, charge 0, SMILES [H]O[H]

The same reaction in each source database:
- KEGG: 2 Dopaxanthin + Oxygen <=> 2 Dopaxanthin quinone + 2 H2O
- MetaCyc: 2 dopaxanthin + dioxygen => 2 dopaxanthin quinone + 2 H2O
- ModelSEED: O2 + 2 Dopaxanthin = 2 H2O + 2 Dopaxanthin quinone

Names: dopaxanthin:oxygen oxidoreductase; R08828
EC numbers: 1.10.3; 1.10.3.-
Source identifiers: KEGG R08828, MetaCyc RXN-8489, ModelSEED rxn14223
MetaNetX MNXR112322
